rgd (ZFIN:ZDB-GENE-071205-4)
Organism: Danio rerio
Type: Gene Ontology causal activity model

Annotated activities:
- ZDB-GENE-071205-4 acts causally upstream of or within axon extension [mutant phenotype: PMID 17699608]
- ZDB-GENE-071205-4 has no recorded molecular function [no data found: GO_REF:0000015]
Other statements:
- ZDB-GENE-071205-4 has no recorded location [no data found: GO_REF:0000015]